RHEA:49092: 1-hexadecanoyl-sn-glycero-3-phosphate + H2O = sn-glycerol 3-phosphate + hexadecanoate + H(+)

Left side:
- 1-hexadecanoyl-sn-glycero-3-phosphate [1-palmitoyl-sn-glycerol 3-phosphate(2−)]: CHEBI:57518; formula C19H37O7P, charge -2; SMILES CCCCCCCCCCCCCCCC(=O)OC[C@@H](O)COP(=O)([O-])[O-]
- H2O [water]: CHEBI:15377; formula H2O, charge 0; SMILES O
Right side:
- sn-glycerol 3-phosphate [sn-glycerol 3-phosphate(2−)]: CHEBI:57597; formula C3H7O6P, charge -2; SMILES O=P([O-])([O-])OC[C@H](O)CO
- hexadecanoate: CHEBI:7896; formula C16H31O2, charge -1; SMILES CCCCCCCCCCCCCCCC(=O)[O-]
- H(+) [hydron]: CHEBI:15378; formula H, charge 1; SMILES [H+]
Reaction SMILES (left to right): CCCCCCCCCCCCCCCC(=O)OC[C@@H](O)COP(=O)([O-])[O-].[H]O[H]>>O=P([O-])([O-])OC[C@H](O)CO.CCCCCCCCCCCCCCCC(=O)[O-].[H+]
Status: approved, chemically balanced.

Enzymes curated in Swiss-Prot (9 proteins, 4 organisms):
- Homo sapiens (Human): LYPLA2, Acyl-protein thioesterase 2 (O95372; physiological direction left-to-right; experimental; PMID:25301951); PNPLA7, Patatin-like phospholipase domain-containing protein 7 (Q6ZV29; physiological direction left-to-right; by similarity); PNPLA6, Patatin-like phospholipase domain-containing protein 6 (Q8IY17; physiological direction left-to-right; by similarity)
- Mus musculus (Mouse): Pnpla7, Patatin-like phospholipase domain-containing protein 7 (A2AJ88; physiological direction left-to-right; experimental; PMID:18086666); Pnpla6, Patatin-like phospholipase domain-containing protein 6 (Q3TRM4; physiological direction left-to-right; experimental; PMID:18086666); Lypla2, Acyl-protein thioesterase 2 (Q9WTL7; physiological direction left-to-right; by similarity)
- Pongo abelii (Sumatran orangutan) (Pongo pygmaeus abelii): PNPLA6, Patatin-like phospholipase domain-containing protein 6 (Q5RDS0; physiological direction left-to-right; by similarity)
- Rattus norvegicus (Rat): Pnpla7, Patatin-like phospholipase domain-containing protein 7 (Q5BK26; physiological direction left-to-right; by similarity); Lypla2, Acyl-protein thioesterase 2 (Q9QYL8; physiological direction left-to-right; by similarity)

Literature: PMID:18086666, PMID:25301951
